Organism: Mus musculus

Receptors in cell-cell communication lists:
Notch1 (Neurogenic locus notch homolog protein 1): listed by Baccin 2020, Cain 2020, CellChatDB v2, CellTalkDB, ConnectomeDB2025, Ding 2016, LIANA mouse consensus, NicheNet v1, OmniPath ligrecextra, Skelly 2018, Yuzwa 2016; NOTCH signalling; cell-cell contact; stimulation; GrowthFactor; membrane ligand; curators' verdict: not expressed; PMID 22353464, 11006133, 16607638, 16141228, 32820046, 21071413, 9315665, 10958687, 16713569, 16921404, 21352254, 18988627, 22503540, 23331499
Notch2 (Neurogenic locus notch homolog protein 2): listed by Baccin 2020, Cain 2020, CellChatDB v2, CellTalkDB, ConnectomeDB2025, Ding 2016, LIANA mouse consensus, NicheNet v1, OmniPath ligrecextra, Yuzwa 2016; NOTCH signalling; cell-cell contact; stimulation; GrowthFactor; membrane ligand; curators' verdict: not expressed; PMID 22353464, 10958687, 32820046, 21071413, 16713569, 16921404, 18988627, 23331499
Notch3 (Neurogenic locus notch homolog protein 3): listed by Baccin 2020, Cain 2020, CellChatDB v2, CellTalkDB, ConnectomeDB2025, LIANA mouse consensus, NicheNet v1, OmniPath ligrecextra, Skelly 2018, Yuzwa 2016; NOTCH signalling; cell-cell contact; stimulation; GrowthFactor; membrane ligand; curators' verdict: not expressed; PMID 22353464, 17081781, 11006133, 18182388, 21071413, 10958687, 16713569, 16921404, 18988627, 23331499
Notch4 (Neurogenic locus notch homolog protein 4): listed by Cain 2020, CellChatDB v2, CellTalkDB, Ding 2016, LIANA mouse consensus, NicheNet v1, OmniPath ligrecextra, Skelly 2018; NOTCH signalling; cell-cell contact; stimulation; PMID 22353464, 16921404, 29910816
Dlg1 (MAGUK scaffold protein DLG1): listed by NicheNet v1; predicted
Dsc2 (Desmocollin-2): listed by NicheNet v1; predicted
Dsg2 (Desmoglein-2): listed by NicheNet v1; predicted
Epha2 (Ephrin type-A receptor 2): listed by NicheNet v1; predicted
Epha7 (Ephrin type-A receptor 7): listed by NicheNet v1; predicted
Ephb4 (Ephrin type-B receptor 4): listed by NicheNet v1; predicted
Fzd5 (Frizzled-5): listed by NicheNet v1; predicted
Fzd6 (Frizzled-6): listed by NicheNet v1; predicted
Insr (Insulin receptor): listed by NicheNet v1; predicted
Lrp2 (Low-density lipoprotein receptor-related protein 2): listed by NicheNet v1; predicted
Lrp6 (Low-density lipoprotein receptor-related protein 6): listed by NicheNet v1; predicted
Lrp8 (Low-density lipoprotein receptor-related protein 8): listed by NicheNet v1; predicted
Lsr (Lipolysis-stimulated lipoprotein receptor): listed by NicheNet v1; predicted
Ncstn (Nicastrin): listed by NicheNet v1; predicted
Pcdh7: listed by NicheNet v1; predicted
Ptk7 (Inactive tyrosine-protein kinase 7): listed by NicheNet v1; predicted
Ror1 (Inactive tyrosine-protein kinase transmembrane receptor ROR1): listed by NicheNet v1; predicted
Ror2 (Tyrosine-protein kinase transmembrane receptor ROR2): listed by NicheNet v1; predicted
Sec63 (Translocation protein SEC63 homolog): listed by NicheNet v1; predicted
Unc5b (Netrin receptor UNC5B): listed by NicheNet v1; predicted
Unc5c (Netrin receptor UNC5C): listed by NicheNet v1; predicted

Ligand: Jag2
Protein name: Protein jagged-2